Curated chemical-gene interactions, Comparative Toxicogenomics Database
Organism: Testudo graeca nabeulensis

Interactions in context:
- PNLIP protein results in increased hydrolysis of the compound (PMID 18362845)

Compound: tributyrin (MeSH C005830)
